1-(5-Isoquinolinesulfonyl)-2-Methylpiperazine
Cricetulus griseus, Comparative Toxicogenomics Database, MeSH D019307

Effects on cell and tissue processes:
- 1-(5-Isoquinolinesulfonyl)-2-Methylpiperazine inhibits the reaction [arsenite results in increased micronucleus organization], in CHO Cells (PMID 9057100)
